Pathway figure: Overall mechanism of leptin-mediated activation of downstream signalling
Paper: Leptin induces upregulation of sphingosine kinase 1 in oestrogen receptor-negative breast cancer via Src family kinase-mediated, janus kinase 2-independent pathway. Heba Alshaker, et al. Breast Cancer Res. 2014;16:426. PMC4303110, F7
Automatic matches of the figure's words to Homo sapiens gene names (unchecked): PTPN11, PIK3CA, PIK3CB, PIK3CD, PIK3CG, PIK3R3, PIK3R4, PIK3R5, PIK3R6, PIK3R1, PIK3R2, MAP2K7, MAP2K1, MAP2K2, AKT1, AKT2, AKT3, STAT3, MAPK3, MAPK1, KCNN1, PAPSS1, VEGFA, VEGFB, VEGFC, VEGFD, PGF, JAK2

Caption: Overall mechanism of leptin-mediated activation of downstream signalling. (A) Leptin activates SK1 through ERK1/2 and SHP2/SFKs-mediated mechanisms. ERK1/2 inhibits STAT3 activation, and STAT3 inhibits SK1 expression. (B) Activation of VEGF expression occurs via JAK2/STAT3, PI3K/Akt, SFKs and ERK1/2-mediated mechanisms.
